PFKL: pathway-derived functional interactions
Reactome functional interaction network. Organism: Homo sapiens.

- PFKL is acted on by [expression control] HIF1A.
- PFKL is functionally linked, without direction, to [same complex] PFKM, PFKP.
- PFKL is functionally linked, without direction, to [same reaction] MAPK3.